EC 1.3.3.5: bilirubin oxidase (BRENDA) (part 4 of 5)
Reaction: 2 bilirubin +

Protein in Thermosediminibacter oceani: Toce_1552 (D9RY72) [Sadeghian 2020]
Natural substrates and products in Thermosediminibacter oceani: 2 bilirubin + O2 -> 2 biliverdin + H2O [Sadeghian 2020]
Substrates and products in Thermosediminibacter oceani: 2,2'-azino-bis(3-ethylbenzothiazoline-6-sulfonic acid) + O2 -> oxidized 2,2'-azino-bis(3-ethylbenzothiazoline-6-sulfonic acid) + H2O [Sadeghian 2020]; in the presence of 2,2'-azino-bis(3-ethylbenzothiazoline-6-sulfonic acid) as the mediator, the enzyme decolorizes crystal violet, malachite green and Congo red dyes at a rate of about 36%, 63% and 71%, respectively in 2 h [Sadeghian 2020]; syringaldazine + O2 -> oxidized syringaldazine + H2O [Sadeghian 2020]
Metals and ions in Thermosediminibacter oceani: Cu2+ (112.68% activity at 5 mM) [Sadeghian 2020]
Inhibitors (-) in Thermosediminibacter oceani: 2-mercaptoethanol (15.21% residual activity at 5 mM) [Sadeghian 2020]; acetone (81.18% residual activity at 50% (v/v)) [Sadeghian 2020]; acetonitrile (69.02% residual activity at 50% (v/v)) [Sadeghian 2020]; Ca2+ (84.91% residual activity at 10 mM) [Sadeghian 2020]; dimethyl sulfoxide (68.04% residual activity at 50% (v/v)) [Sadeghian 2020]; dimethylformamide (55.72% residual activity at 50% (v/v)) [Sadeghian 2020]; dithiothreitol (1.32% residual activity at 0.1 mM) [Sadeghian 2020]; EDTA (21.11% residual activity at 5 mM) [Sadeghian 2020]; ethanol (70.42% residual activity at 50% (v/v)) [Sadeghian 2020]; Fe2+ (56.04% residual activity at 5 mM) [Sadeghian 2020]; Fe3+ (52.1% residual activity at 5 mM) [Sadeghian 2020]; K+ (98.25% residual activity at 10 mM) [Sadeghian 2020]; methanol (78.29% residual activity at 50% (v/v)) [Sadeghian 2020]; Mg2+ (85.36% residual activity at 10 mM) [Sadeghian 2020]; Mn2+ (65.77% residual activity at 10 mM) [Sadeghian 2020]; Na+ (94.47% residual activity at 10 mM) [Sadeghian 2020]; SDS (41.42% residual activity at 0.1 mM) [Sadeghian 2020]; Sodium azide (complete inhibition at 5 mM) [Sadeghian 2020]; Triton X-100 (98.75% residual activity at 5 mM) [Sadeghian 2020]; Zn2+ (80.19% residual activity at 10 mM) [Sadeghian 2020]
KM in Thermosediminibacter oceani: 0.0196 mM for syringaldazine (at pH 6.5 and 70°C) [Sadeghian 2020]; 0.0312 mM for bilirubin (at pH 8.0 and 70°C) [Sadeghian 2020]; 0.1265 mM for 2,2'-azino-bis(3-ethylbenzothiazoline-6-sulfonic acid) (at pH 4.5 and 70°C) [Sadeghian 2020]
kcat in Thermosediminibacter oceani: 72.5 s-1 for syringaldazine (at pH 6.5 and 70°C) [Sadeghian 2020]; 76.2 s-1 for bilirubin (at pH 8.0 and 70 °C) [Sadeghian 2020]; 130.9 s-1 for 2,2'-azino-bis(3-ethylbenzothiazoline-6-sulfonic acid) (at pH 4.5 and 70°C) [Sadeghian 2020]
Subunits in Thermosediminibacter oceani: monomer (1 * 66000, SDS-PAGE) [Sadeghian 2020]; monomer (1 * 64600, calculated from amino acid sequence) [Sadeghian 2020]
pH optimum in Thermosediminibacter oceani: 4.5 (pH optimum with 2,2'-azino-bis(3-ethylbenzothiazoline-6-sulfonic acid) as substrate) [Sadeghian 2020]; 6.5 (pH optimum with syringaldazine as substrate) [Sadeghian 2020]; 8 (pH optimum with bilirubin as substrate) [Sadeghian 2020]
Temperature optimum in Thermosediminibacter oceani: 75 °C [Sadeghian 2020]
Temperature range in Thermosediminibacter oceani: 55-95 °C (more than 58% activity between 55 and 95°C) [Sadeghian 2020]
pI in Thermosediminibacter oceani: 7.3 (calculated from amino acid sequence) [Sadeghian 2020]
pH stability in Thermosediminibacter oceani: 3.5-10 (the enzyme exhibits high stability over a pH range from 3.5 to 10.0, retaining 71% of its original activity after incubation at 4°C for 24 h) [Sadeghian 2020]
Thermal stability in Thermosediminibacter oceani: 40-90 °C (at 40°C and 50°C, the enzyme retains 100% of its initial activity after 180 min of incubation. At 60°C, the enzyme shows approximately 100% of its maximum activity for 60 min. The enzyme has a half-life of 180 min at 70°C and 120 min at 80°C, respectively. At 90°C, the enzyme shows 85% of its initial activity after 30 min of incubation and the enzyme's half-life at this temperature is about 60 min. Moreover, the enzyme retains 39%, 29%, and 15% of its initial activity after incubation at 90°C for 90 min, 120 min, and 180 min, respectively) [Sadeghian 2020]
Cloning in Thermosediminibacter oceani: expressed in Escherichia coli BL21(DE3) cells [Sadeghian 2020]
Purification in Thermosediminibacter oceani: Ni-NTA column chromatography [Sadeghian 2020]
Names used in Thermosediminibacter oceani: BOD [Sadeghian 2020]

Protein in Rattus norvegicus: studied in [Yokosuka 1987, Cardenas-Vazquez 1986]
Substrates and products in Rattus norvegicus: bilirubin + O2 -> biliverdin + H2O (product: biliverdin + colourless diazo-negative compounds, including propentdyopents) [Yokosuka 1987, Cardenas-Vazquez 1986]
Metals and ions in Rattus norvegicus: copper (2 Cu2+ per protein molecule) [Yokosuka 1987]
Activators (+) in Rattus norvegicus: Salt (maximum activity at a ionic strength of 60 mM, independent of salt type) [Cardenas-Vazquez 1986]; Triton X-100 (0.01%, 25% increase in activity) [Cardenas-Vazquez 1986]
Inhibitors (-) in Rattus norvegicus: albumin [Yokosuka 1987]; KCl (50 mM, 40% inhibition) [Yokosuka 1987]; KCN (30 mM, 78% inhibition) [Yokosuka 1987]; MgCl2 (50 mM, 52% inhibition) [Yokosuka 1987]; NaCl (50 mM, 17% inhibition) [Yokosuka 1987]; NAD+ (1 mM, 66% inhibition) [Yokosuka 1987]; NADH (1 mM, 72% inhibition) [Yokosuka 1987]; albumin (0.008 mM, 50% inhibition) [Cardenas-Vazquez 1986]; Antimycin [Cardenas-Vazquez 1986]; ATP [Cardenas-Vazquez 1986]; bromosulphothalein (1 mM, 60% inhibition) [Cardenas-Vazquez 1986]; cysteine (1 mM, 40% inhibition) [Cardenas-Vazquez 1986]; Digitonin (0.1%, 50% inhibition) [Cardenas-Vazquez 1986]; dithiothreitol (1 mM, 60% inhibition) [Cardenas-Vazquez 1986]; KCN (0.03 mM, 70% inhibition) [Cardenas-Vazquez 1986]; mercaptoethanol (1 mM, 50% inhibition) [Cardenas-Vazquez 1986]; NADH (0.2 mM, 50% inhibition) [Cardenas-Vazquez 1986]; rotenone [Cardenas-Vazquez 1986]; sodium taurocholate (0.5%, 50% inhibition) [Cardenas-Vazquez 1986]
KM in Rattus norvegicus: 0.077 mM for bilirubin [Yokosuka 1987]; 0.136 mM for bilirubin [Cardenas-Vazquez 1986]
Specific activity in Rattus norvegicus: 0.00051 µmol/min/mg (enzyme activity in small intestine) [Yokosuka 1987]; 0.00157 µmol/min/mg (enzyme activity in liver mitochondria) [Cardenas-Vazquez 1986]
Localisation in Rattus norvegicus: mitochondrion [Yokosuka 1987]; mitochondrion (inner and outer membrane) [Cardenas-Vazquez 1986]
Source tissue in Rattus norvegicus: small intestine mucosa (maximum activity in jejunum) [Yokosuka 1987]; liver [Cardenas-Vazquez 1986]
pH optimum in Rattus norvegicus: 9 [Yokosuka 1987]; 8.6 (Tris-HCl buffer) [Cardenas-Vazquez 1986]; 8.9-9.2 (diethylethanolamine buffer) [Cardenas-Vazquez 1986]
pH range in Rattus norvegicus: 8-10 (at pH 8.0 and 10.0: about 30% of maximum activity) [Yokosuka 1987, Cardenas-Vazquez 1986]
Temperature optimum in Rattus norvegicus: 40 °C [Yokosuka 1987, Cardenas-Vazquez 1986]
Temperature range in Rattus norvegicus: 10-70 °C (10°C: about 36% of maximum, 70°C: about 10% of maximum) [Cardenas-Vazquez 1986]
Thermal stability in Rattus norvegicus: 100 °C (5 min, complete inactivation) [Yokosuka 1987]

Protein in Pyricularia oryzae: studied in [Durand 2012a, Mano 2012]
Natural substrates and products in Pyricularia oryzae: 2 bilirubin + O2 -> 2 biliverdin + 2 H2O [Durand 2012a, Mano 2012]; in addition to traditional laccase substrates like 2, 2'-azino-bis (3-ethylbenzthiazoline-6-sulfonate), syringaldazine, or 2,6-dimethoxyphenol, the enzyme catalyzes also the oxidation of conjugated and/or unconjugated bilirubin [Mano 2012]
Substrates and products in Pyricularia oryzae: 2 bilirubin + O2 -> 2 biliverdin + 2 H2O (substrate conjugated bilirubin) [Durand 2012a]; 2,2'-azino-di-[3-ethylbenzthiazoline-6-sulfonic acid] + O2 -> ? [Durand 2012a]; in addition to the oxidation of bilirubin to biliverdin and of biliverdin to a purple pigment, BODs utilize also the more traditional laccase substrates like 2, 2'-azino-bis (3-ethylbenzthiazoline-6-sulfonate) and syringaldazine. The enzyme is efficient in decolorizing textile dyes such as Remazol brilliant Blue R [Durand 2012a]
Metals and ions in Pyricularia oryzae: Cu2+ (required, 4 ions per enzyme molecule) [Durand 2012a]; Cu2+ (bilirubin oxidase utilizes four Cu+/2+ ions to reduce O2 to water. It contains four histidine-rich copper-binding domains) [Mano 2012]; BODs display a high tolerance towards chloride anions and other chelators [Mano 2012]
Inhibitors (-) in Pyricularia oryzae: NaCl (50% inhibition at about 10 mM, inactivation at 150 mM with substrate conjugated bilirubin) [Durand 2012a]; BODs display a high tolerance towards chloride anions and other chelators, the enzyme from Magnaporthe oryzae is urate-, DTT-, and EDTA-insensitive [Mano 2012]
KM in Pyricularia oryzae: 0.018 mM for bilirubin (conjugated bilirubin, pH 3.6, temperature not specified in the publication) [Mano 2012]
kcat in Pyricularia oryzae: 29 s-1 for bilirubin (conjugated bilirubin, pH 3.6, temperature not specified in the publication) [Mano 2012]
kcat/KM in Pyricularia oryzae: 1513 mM-1 s-1 for bilirubin (conjugated bilirubin, pH 7.0, 37°C) [Durand 2012a]; 1610 mM-1 s-1 for bilirubin (conjugated bilirubin, pH 3.6, temperature not specified in the publication) [Mano 2012]
Function in Pyricularia oryzae: evolution (bilirubin oxidase (BOD) is a sub-group of multicopper oxidases (MCOs) also utilizing four Cu+/2+ ions) [Mano 2012]; BODs have a high efficiency of decolorizing compounds such as Trypan blue and Remazol brilliant blue R under mild pH conditions [Mano 2012]
Subunits in Pyricularia oryzae: x * 49000, recombinant glycoslated enzyme, SDS-PAGE, x * 63975, mature protein, after N-terminal cleavage, sequence determination [Durand 2012a]
Molecular weight in Pyricularia oryzae: 49000 Da (x * 49000, recombinant glycoslated enzyme, SDS-PAGE, x * 63975, mature protein, after N-terminal cleavage, sequence determination) [Durand 2012a]; 63975 Da (x * 49000, recombinant glycoslated enzyme, SDS-PAGE, x * 63975, mature protein, after N-terminal cleavage, sequence determination) [Durand 2012a]
pH optimum in Pyricularia oryzae: the activity with laccase substrates 2, 2'-azino-bis (3-ethylbenzthiazoline-6-sulfonate) and syringaldazine is assayed at pH 3.6 and pH 6.2, respectively [Durand 2012a]; 7.2 (assay at with bilirubin) [Durand 2012a]; BODs display a high activity and stability at neutral pH [Mano 2012]
Temperature optimum in Pyricularia oryzae: 37 °C (assay at) [Durand 2012a]; 60 °C [Mano 2012]
pH stability in Pyricularia oryzae: BODs display a high activity and stability at neutral pH [Mano 2012]
Thermal stability in Pyricularia oryzae: 37 °C (purified recombinant enzyme, half-life for deactivation is more than 300 min) [Durand 2012a]; 60 °C (purified recombinant enzyme, half-life for deactivation is about 70 min) [Durand 2012a]; 37 °C (half-life over 300 min) [Mano 2012]; 60 °C (half-life over 70 min) [Mano 2012]
Stability in Pyricularia oryzae: the recombinant enzyme shows high tolerance towards urea [Durand 2012a]; after an incubation of 8 days at physiological conditions, the enzyme loses 15% of its activity [Mano 2012]
Cloning in Pyricularia oryzae: overexpression of holo-enzyme in Pichia pastoris strain GS115, subcloning in Escherichia coli strain DH5alpha [Durand 2012a]
Purification in Pyricularia oryzae: recombinant holo-enzyme from Pichia pastoris strain GS115 to homogeneity by hydrophobic interaction chromatography [Durand 2012a]
Application in Pyricularia oryzae: environmental protection (the BOD from Magnaporthe oryzae is efficient in decolorizing textile dyes such as Remazol brilliant Blue R, making it useful for environmentally friendly industrial applications) [Durand 2012a]; BODs have a high efficiency of decolorizing compounds such as Trypan blue and Remazol brilliant blue R under mild pH conditions [Mano 2012]
Names used in Pyricularia oryzae: BOD [Durand 2012a, Mano 2012]

Protein in Ganoderma tsunodae: studied in [Christenson 2006, Ramirez 2008, Shin 2007, Mano 2012]
Natural substrates and products in Ganoderma tsunodae: 2 bilirubin + O2 -> 2 biliverdin + 2 H2O [Mano 2012]; in addition to traditional laccase substrates like 2, 2'-azino-bis (3-ethylbenzthiazoline-6-sulfonate), syringaldazine, or 2,6-dimethoxyphenol, the enzyme catalyzes also the oxidation of conjugated and/or unconjugated bilirubin [Mano 2012]
Substrates and products in Ganoderma tsunodae: bilirubin + O2 <=> biliverdin + H2O [Christenson 2006]; bilirubin + O2 -> biliverdin + H2O [Ramirez 2008, Shin 2007]; O2 is catalytically reduced on BOD-modified spectrographic graphite electrodes, very slow direct electron transfer is observed for the enzyme absorbed on gold electrodes [Ramirez 2008]; 2,2'-azino-bis-(3-ethylbenzthiazoline-6-sulfonate) + O2 -> ? [Shin 2007]
Metals and ions in Ganoderma tsunodae: copper [Christenson 2006]; Cu2+ (the organic substrate binding center comprises one copper ion and is denoted T1, the O2-binding center comprises a cluster of three copper centers denoted T2 and T3) [Ramirez 2008]; Cu2+ (bilirubin oxidase utilizes four Cu+/2+ ions to reduce O2 to water. It contains four histidine-rich copper-binding domains) [Mano 2012]; BODs display a high tolerance towards chloride anions and other chelators [Mano 2012]
Inhibitors (-) in Ganoderma tsunodae: the immobilized wired bilirubin oxidase electrocatalyst is not only irreversibly deactivated by urate in the presence of O2 in a few hours, but is initially reversibly deactivated, in 1 min or less, by the urate in the presence of O2 [Shin 2007]; Urate (the enzyme is irreversibly and rapidly damaged by urate in the presence of O2) [Shin 2007]; DTT [Mano 2012]; EDTA [Mano 2012]; BODs display a high tolerance towards chloride anions and other chelators [Mano 2012]; Urate [Mano 2012]
Specific activity in Ganoderma tsunodae: 500 µmol/min/mg [Christenson 2006]
Function in Ganoderma tsunodae: evolution (bilirubin oxidase (BOD) is a sub-group of multicopper oxidases (MCOs) also utilizing four Cu+/2+ ions) [Mano 2012]; BODs have a high efficiency of decolorizing compounds such as Trypan blue and Remazol brilliant blue R under mild pH conditions [Mano 2012]
pH optimum in Ganoderma tsunodae: BODs display a high activity and stability at neutral pH [Mano 2012]
Temperature optimum in Ganoderma tsunodae: 80 °C [Mano 2012]
pH stability in Ganoderma tsunodae: BODs display a high activity and stability at neutral pH [Mano 2012]
Thermal stability in Ganoderma tsunodae: 37 °C (loss of 50% activity after 90 min) [Mano 2012]; 80 °C (half-life above 100 min at 80°C) [Mano 2012]
Storage in Ganoderma tsunodae: -18°C [Christenson 2006]
Purification in Ganoderma tsunodae: to homogeneity [Christenson 2006]
Application in Ganoderma tsunodae: redox potential of the T1 site of BOD is > 650 mV vs. NHE, redox potential of the T2 site is near 390 mV vs. NHE [Christenson 2006]; BODs have a high efficiency of decolorizing compounds such as Trypan blue and Remazol brilliant blue R under mild pH conditions [Mano 2012]
Names used in Ganoderma tsunodae: bilirubin:oxygen oxidoreductase [Christenson 2006]; BOD [Christenson 2006, Ramirez 2008, Shin 2007]; CotA [Mano 2012]

Protein in Bacillus subtilis: studied in [Sakasegawa 2006]; cotA (P07788) [Mano 2012]
Natural substrates and products in Bacillus subtilis: 2 bilirubin + O2 -> 2 biliverdin + 2 H2O [Mano 2012]; in addition to traditional laccase substrates like 2, 2'-azino-bis (3-ethylbenzthiazoline-6-sulfonate), syringaldazine, or 2,6-dimethoxyphenol, the enzyme catalyzes also the oxidation of conjugated and/or unconjugated bilirubin [Mano 2012]
Substrates and products in Bacillus subtilis: bilirubin + O2 -> biliverdin + H2O (CotA with markedly higher affinity for bilirubin than conventional bilirubin oxidase) [Sakasegawa 2006]; ditaurobilirubin + O2 -> ? [Sakasegawa 2006]
Metals and ions in Bacillus subtilis: Cu2+ [Sakasegawa 2006]; Cu2+ (bilirubin oxidase utilizes four Cu+/2+ ions to reduce O2 to water. It contains four histidine-rich copper-binding domains) [Mano 2012]; BODs display a high tolerance towards chloride anions and other chelators [Mano 2012]
Inhibitors (-) in Bacillus subtilis: BODs display a high tolerance towards chloride anions and other chelators [Mano 2012]
KM in Bacillus subtilis: 0.008 mM for bilirubin [Sakasegawa 2006]; 0.015 mM for ditaurobilirubin [Sakasegawa 2006]; 0.008 mM for bilirubin (unconjugated bilirubin, pH 7.0, temperature not specified in the publication) [Mano 2012]; 0.015 mM for bilirubin (conjugated bilirubin, pH 7.0, temperature not specified in the publication) [Mano 2012]
Function in Bacillus subtilis: evolution (bilirubin oxidase (BOD) is a sub-group of multicopper oxidases (MCOs) also utilizing four Cu+/2+ ions) [Mano 2012]; BODs have a high efficiency of decolorizing compounds such as Trypan blue and Remazol brilliant blue R under mild pH conditions [Mano 2012]
pH optimum in Bacillus subtilis: 4 (optimal for ditaurobilirubin oxidation) [Sakasegawa 2006]; 7 (optimal for bilirubin oxidation) [Sakasegawa 2006]; BODs display a high activity and stability at neutral pH [Mano 2012]
Temperature optimum in Bacillus subtilis: 80 °C [Mano 2012]
Temperature range in Bacillus subtilis: 21-37 °C (at 24°C approximately 50% of the CotA protein is detected in the soluble fraction) [Sakasegawa 2006]
pH stability in Bacillus subtilis: BODs display a high activity and stability at neutral pH [Mano 2012]
Thermal stability in Bacillus subtilis: 65 °C (stable for 60 min) [Sakasegawa 2006]; 84 °C (stable for 30 min) [Sakasegawa 2006]; 80 °C (half-life above 100 min at 80°C) [Mano 2012]
Cloning in Bacillus subtilis: Escherichia coli JM109 transformed with pUC119 carrying the CotA gene, produces large amounts of the soluble protein under low-temperature conditions [Sakasegawa 2006]
Purification in Bacillus subtilis: by gel filtration [Sakasegawa 2006]
Application in Bacillus subtilis: medicine (great potential for use as a diagnostic reagent, can be used for accurate determination of serum bilirubin levels in patients with hepatobiliary disease) [Sakasegawa 2006]; BODs have a high efficiency of decolorizing compounds such as Trypan blue and Remazol brilliant blue R under mild pH conditions [Mano 2012]
Names used in Bacillus subtilis: CotA [Sakasegawa 2006, Mano 2012]

Protein in Myrothecium sp.: studied in [Kang 2004, Tsujimura 2005, Liu 2007, Zhang 2007]
Substrates and products in Myrothecium sp.: bilirubin + O2 -> biliverdin + H2O [Kang 2004, Tsujimura 2005, Zhang 2007]; indigo carmine + O2 -> ? (dye decolorization reaction) [Liu 2007]; Remazol Brilliant Blue R + O2 -> ? (decolorization reaction) [Zhang 2007]
Molecular weight in Myrothecium sp.: 62000 Da (SDS-PAGE) [Zhang 2007]
pH optimum in Myrothecium sp.: 4.5 (for the indigo carmine dye decolorization reaction) [Liu 2007]; 7 (using Remazol Brilliant Blue R as subsrate) [Zhang 2007]
pH range in Myrothecium sp.: 4-9 (for the indigo carmine dye decolorization reaction) [Liu 2007]; 4-9 (using Remazol Brilliant Blue R as subsrate) [Zhang 2007]
Temperature optimum in Myrothecium sp.: 40 °C (for the indigo carmine dye decolorization reaction) [Liu 2007]; 28 °C (using Remazol Brilliant Blue R as subsrate) [Zhang 2007]
Stability in Myrothecium sp.: bilirubin oxidase-coated carbon cathode operates for more than 1 week at 37°C in a glucose-containing physiological buffer solution. The cathode is short-lived in serum, losing its electrocatalytic activity in a few hours, caused by a product of the reaction of urate and dissolved oxygen. Exclusion of urate, by application of Nafion(TM) film in the cathode, improves the stability in serum [Kang 2004]
Purification in Myrothecium sp.: DEAE-Sepharose Fast Flow column chromatography and Sephadex G-100 gel filtration [Zhang 2007]
Application in Myrothecium sp.: biotechnology (the wired" enzyme is superior to pure platinum as a electrocatalyst of the four-electron electroreduction of O2 to water. The "wired" bilirubin oxidase-coated carbon cathode operates for more than 1 week at 37°C in a glucose-containing physiological buffer solution. Key application would be in a glucose-O2 biofuel cell. The cathode is short-lived in serum, losing its electrocatalytic activity in a few hours. The damaging serum component is a product of the reaction of urate and dissolved oxygen. Exclusion of urate, by application of Nafion(TM) film in the cathode, improves the stability in serum) [Kang 2004]; biotechnology (the enzyme functions effectively as the biocathode of a H2/O2 biofuel cell. It is immmobilized as a multiple layer in a cationic polymer (poly-L-lysine) matrix on an electrode surface. The BOD-modified electrode catalyzes four-electron reduction of O2 to water without any mediator, to produce a diffusion-controlled voltammogram for the O2 reduction in a quiescent solution. Construction of such a multiple enzyme layer is useful for increasing the current density even in direct electron transfer-type bioelectrocatalysis) [Tsujimura 2005]
Names used in Myrothecium sp.: BOD [Kang 2004, Tsujimura 2005, Liu 2007]; BOX [Zhang 2007]

Protein in Aspergillus oryzae: studied in [Zhang 2005]
Substrates and products in Aspergillus oryzae: bilirubin + O2 -> biliverdin + H2O [Zhang 2005]
KM in Aspergillus oryzae: 14.41 mM for bilirubin (mutant I402G) [Zhang 2005]; 24.22 mM for bilirubin (recombinant enzyme) [Zhang 2005]
kcat in Aspergillus oryzae: 0.115 s-1 for bilirubin (mutant I402G) [Zhang 2005]; 3.93 s-1 for bilirubin (recombinant enzyme) [Zhang 2005]
Specific activity in Aspergillus oryzae: mutant C457S shows no activity [Zhang 2005]; 1.67 µmol/min/mg (mutant I402G) [Zhang 2005]; 5.5 µmol/min/mg (mutant 1Ru-C457S) [Zhang 2005]; 6.42 µmol/min/mg (mutant 2Ru-C457S) [Zhang 2005]
Variants in Aspergillus oryzae: C457S (virtually no enzyme activity, Ru-incorporation conferrs higher enzyme activity) [Zhang 2005]; I402G (low enzyme activity) [Zhang 2005]
pH range in Aspergillus oryzae: 6-7.6 [Zhang 2005]
Purification in Aspergillus oryzae: by gel filtration [Zhang 2005]
Application in Aspergillus oryzae: medicine (mutants I402G and C457S are not appropriate for diagnostic purpose due to their much lower enzyme activities compared to the recombinant enzyme) [Zhang 2005]

Protein in Bacillus licheniformis: cotA (Q65MU7) [Mano 2012]
Natural substrates and products in Bacillus licheniformis: 2 bilirubin + O2 -> 2 biliverdin + 2 H2O [Mano 2012]; in addition to traditional laccase substrates like 2, 2'-azino-bis (3-ethylbenzthiazoline-6-sulfonate), syringaldazine, or 2,6-dimethoxyphenol, the enzyme catalyzes also the oxidation of conjugated and/or unconjugated bilirubin [Mano 2012]
Metals and ions in Bacillus licheniformis: Cu2+ (bilirubin oxidase utilizes four Cu+/2+ ions to reduce O2 to water. It contains four histidine-rich copper-binding domains) [Mano 2012]; BODs display a high tolerance towards chloride anions and other chelators [Mano 2012]
Inhibitors (-) in Bacillus licheniformis: BODs display a high tolerance towards chloride anions and other chelators [Mano 2012]
Function in Bacillus licheniformis: evolution (bilirubin oxidase (BOD) is a sub-group of multicopper oxidases (MCOs) also utilizing four Cu+/2+ ions) [Mano 2012]; BODs have a high efficiency of decolorizing compounds such as Trypan blue and Remazol brilliant blue R under mild pH conditions [Mano 2012]
pH optimum in Bacillus licheniformis: BODs display a high activity and stability at neutral pH [Mano 2012]
Temperature optimum in Bacillus licheniformis: 80 °C [Mano 2012]
pH stability in Bacillus licheniformis: BODs display a high activity and stability at neutral pH [Mano 2012]
Thermal stability in Bacillus licheniformis: 80 °C (half-life above 100 min at 80°C) [Mano 2012]
Application in Bacillus licheniformis: BODs have a high efficiency of decolorizing compounds such as Trypan blue and Remazol brilliant blue R under mild pH conditions [Mano 2012]
Names used in Bacillus licheniformis: BOD [Mano 2012]; CotA [Mano 2012]

Protein in Pleurotus ostreatus: Q9UVY4 [Mano 2012]
Natural substrates and products in Pleurotus ostreatus: 2 bilirubin + O2 -> 2 biliverdin + 2 H2O [Mano 2012]; in addition to traditional laccase substrates like 2, 2'-azino-bis (3-ethylbenzthiazoline-6-sulfonate), syringaldazine, or 2,6-dimethoxyphenol, the enzyme catalyzes also the oxidation of conjugated and/or unconjugated bilirubin [Mano 2012]
Metals and ions in Pleurotus ostreatus: Cu2+ (bilirubin oxidase utilizes four Cu+/2+ ions to reduce O2 to water. It contains four histidine-rich copper-binding domains) [Mano 2012]; BODs display a high tolerance towards chloride anions and other chelators [Mano 2012]
Inhibitors (-) in Pleurotus ostreatus: BODs display a high tolerance towards chloride anions and other chelators [Mano 2012]
Function in Pleurotus ostreatus: evolution (bilirubin oxidase (BOD) is a sub-group of multicopper oxidases (MCOs) also utilizing four Cu+/2+ ions) [Mano 2012]; BODs have a high efficiency of decolorizing compounds such as Trypan blue and Remazol brilliant blue R under mild pH conditions [Mano 2012]
pH optimum in Pleurotus ostreatus: 7 (BODs display a high activity and stability at neutral pH) [Mano 2012]
Temperature optimum in Pleurotus ostreatus: 80 °C [Mano 2012]
pH stability in Pleurotus ostreatus: 7 (BODs display a high activity and stability at neutral pH) [Mano 2012]
Thermal stability in Pleurotus ostreatus: 80 °C (half-life above 100 min at 80°C) [Mano 2012]
Application in Pleurotus ostreatus: BODs have a high efficiency of decolorizing compounds such as Trypan blue and Remazol brilliant blue R under mild pH conditions [Mano 2012]
Names used in Pleurotus ostreatus: CotA [Mano 2012]

Protein in Aspergillus sojae / Penicillium janthinellum: studied in [Mano 2012]
Natural substrates and products in Aspergillus sojae / Penicillium janthinellum: 2 bilirubin + O2 -> 2 biliverdin + 2 H2O [Mano 2012]; in addition to traditional laccase substrates like 2, 2'-azino-bis (3-ethylbenzthiazoline-6-sulfonate), syringaldazine, or 2,6-dimethoxyphenol, the enzyme catalyzes also the oxidation of conjugated and/or unconjugated bilirubin [Mano 2012]
Metals and ions in Aspergillus sojae / Penicillium janthinellum: Cu2+ (bilirubin oxidase utilizes four Cu+/2+ ions to reduce O2 to water. It contains four histidine-rich copper-binding domains) [Mano 2012]; BODs display a high tolerance towards chloride anions and other chelators [Mano 2012]
Inhibitors (-) in Aspergillus sojae / Penicillium janthinellum: BODs display a high tolerance towards chloride anions and other chelators [Mano 2012]
Function in Aspergillus sojae / Penicillium janthinellum: evolution (bilirubin oxidase (BOD) is a sub-group of multicopper oxidases (MCOs) also utilizing four Cu+/2+ ions) [Mano 2012]; BODs have a high efficiency of decolorizing compounds such as Trypan blue and Remazol brilliant blue R under mild pH conditions [Mano 2012]
pH optimum in Aspergillus sojae / Penicillium janthinellum: BODs display a high activity and stability at neutral pH [Mano 2012]
pH stability in Aspergillus sojae / Penicillium janthinellum: BODs display a high activity and stability at neutral pH [Mano 2012]
Application in Aspergillus sojae / Penicillium janthinellum: BODs have a high efficiency of decolorizing compounds such as Trypan blue and Remazol brilliant blue R under mild pH conditions [Mano 2012]
Names used in Aspergillus sojae / Penicillium janthinellum: BOD [Mano 2012]

Protein in Bacillus pumilus SAFR-032: BPUM_0542 (A8FAG9) [Tsujimura 2015, Gounel 2016, Roucher 2019]
Natural substrates and products in Bacillus pumilus SAFR-032: 2 bilirubin + O2 -> 2 biliverdin + H2O [Roucher 2019]
Substrates and products in Bacillus pumilus SAFR-032: 2,2'-azino-bis(3-ethylbenzothiazoline-6-sulfonic acid) + O2 -> ? + H2O [Tsujimura 2015, Gounel 2016]; 2,6-dimethoxyphenol + O2 -> ? + H2O [Gounel 2016]; usage of 2,2'-azino-bis(3-ethylbenzothiazoline-6-sulfonic acid) (ABTS) and 2,6-dimethoxyphenol as substrates, optimization of the assay method [Gounel 2016]; Congo Red + O2 -> ? (100% decoloration efficiency is reached for Congo Red at pH 4.0 in 8 h) [Roucher 2019]; Remazol Brilliant Blue + O2 -> ? (80% decoloration efficiency is reached for Remazol Brilliant Blue at pH 8.2 in 24 h) [Roucher 2019]

References:
[Yokosuka 1987] Yokosuka, O.; Billing, B. Enzymatic oxidation of bilirubin by intestinal mucosa (1987), Biochim. Biophys. Acta, 923, 268-274.
[Cardenas-Vazquez 1986] Cardenas-Vazquez, R.; Yokosuka, O.; Billing, B.H. Enzymic oxidation of unconjugated bilirubin by rat liver (1986), Biochem. J., 236, 625-633.
[Kang 2004] Kang, C.; Shin, H.; Zhang, Y.; Heller, A. Deactivation of bilirubin oxidase by a product of the reaction of urate and O2 (2004), Bioelectrochemistry, 65, 83-88.
[Tsujimura 2005] Tsujimura, S.; Kano, K.; Ikeda, T. Bilirubin oxidase in multiple layers catalyzes four-electron reduction of dioxygen to water without redox mediators (2005), J. Electroanal. Chem., 576, 113-120.
[Sakasegawa 2006] Sakasegawa, S.; Ishikawa, H.; Imamura, S.; Sakuraba, H.; Goda, S.; Ohshima, T. Bilirubin oxidase activity of Bacillus subtilis CotA (2006), Appl. Environ. Microbiol., 72, 972-975.
[Christenson 2006] Christenson, A.; Shleev, S.; Mano, N.; Heller, A.; Gorton, L. Redox potentials of the blue copper sites of bilirubin oxidases (2006), Biochim. Biophys. Acta, 1757, 1634-1641.
[Zhang 2005] Zhang, L.; Zhang, X.; Luo, Z.Y. Value of bilirubin oxidase and its mutants in the diagnosis of hyperbilirubinemia (2005), Di Yi Jun Yi Da Xue Xue Bao, 25, 1337-1340.
[Ramirez 2008] Ramirez, P.; Mano, N.; Andreu, R.; Ruzgas, T.; Heller, A.; Gorton, L.; Shleev, S. Direct electron transfer from graphite and functionalized gold electrodes to T1 and T2/T3 copper centers of bilirubin oxidase (2008), Biochim. Biophys. Acta, 1777, 1364-1369.
[Shin 2007] Shin, H.; Kang, C.; Heller, A. Irreversible and reversible deactivation of bilirubin oxidase by urate (2007), Electroanalysis, 19, 638-643.
[Liu 2007] Liu, Y.; Zhang, X.; Yan, K.; Wang, H.; Wu, H. Decolorization of indigo carmine by crude bilirubin oxidase from Myrothecium sp (2007), Fresenius Environ. Bull., 16, 1389-1394.
[Zhang 2007] Zhang, X.; Liu, Y.; Yan, K.; Wu, H. Decolorization of anthraquinone-type dye by bilirubin oxidase-producing nonligninolytic fungus Myrothecium sp. IMER1 (2007), J. Biosci. Bioeng., 104, 104-110.
[Durand 2012a] Durand, F.; Gounel, S.; Kjaergaard, C.H.; Solomon, E.I.; Mano, N. Bilirubin oxidase from Magnaporthe oryzae: an attractive new enzyme for biotechnological applications (2012), Appl. Microbiol. Biotechnol., 96, 1489-1498.
[Mano 2012] Mano, N. Features and applications of bilirubin oxidases (2012), Appl. Microbiol. Biotechnol., 96, 301-307.
[Tsujimura 2015] Tsujimura, S.; Murata, K. Electrochemical oxygen reduction catalyzed by bilirubin oxidase with the aid of 2,2'-azinobis(3-ethylbenzothiazolin-6-sulfonate) on a MgO-template carbon electrode (2015), Electrochim. Acta, 180, 555-559 .
[Gounel 2016] Gounel, S.; Rouhana, J.; Stines-Chaumeil, C.; Cadet, M.; Mano, N. Increasing the catalytic activity of bilirubin oxidase from Bacillus pumilus importance of host strain and chaperones proteins (2016), J. Biotechnol., 230, 19-25 .
[Roucher 2019] Roucher, A.; Roussarie, E.; Gauvin, R.M.; Rouhana, J.; Gounel, S.; Stines-Chaumeil, C.; Mano, N.; Backov, R. Bilirubin oxidase-based silica macrocellular robust catalyst for on line dyes degradation (2019), Enzyme Microb. Technol., 120, 77-83 .
[Sadeghian 2020] Sadeghian, I.; Rezaie, Z.; Rahmatabadi, S.; Hemmati, S. Biochemical insights into a novel thermo/organo tolerant bilirubin oxidase from Thermosediminibacter oceani and its application in dye decolorization (2020), Process Biochem., 88, 38-50 .